Curated chemical-gene interactions, Comparative Toxicogenomics Database
Organism: Mesocricetus auratus

The compound results in increased activity of protein:
- GPX1 (PMID 11181109)

The compound results in increased expression of mRNA:
- GPX1 (PMID 11181109)

The compound results in decreased activity of protein:
- GSR (PMID 11181109)

Compound: pirinixic acid (MeSH C006253)
